BSG: innate immunity interactions
Curated in InnateDB. Organism: Homo sapiens.

- CXCR1 physically associates with BSG, PSEN1, MMP1 (complex assembly). experimental knowledge based, PMID 24914212